Summary of events leading to the generation of cytosolic ROS (R1) and mitochondrial ROS (R2)
Oxidative Stress in Diabetic Nephropathy. N. Kashihara, et al. Curr Med Chem. ;17(34):4256-4269. PMC3708695, Fig. 1

Summary of events leading to the generation of cytosolic ROS (R1) and mitochondrial ROS (R2). Extra-mitochondrial cytosolic ROS generation occurs following increased glucose flux and activity of polyol pathway and AGEs:RAGE interaction and via NADPH oxidase system, such as NOX4. The mitochondrial matrix ROS and reactive nitrogen species (RNS) are generated via the well-characterized electron transport chain Complex I to IV redox carriers localized in the inner mitochondrial membrane. During hyperglycemia there is an increased donation of electrons (e) by powerful NADH and FADH2 reducing agents of respective Complex I and II with pumping of protons (H+) into the inter-membrane space, giving rise to an increased mitochondrial membrane potential. As a result the electron transport at complex III is inhibited with consequential backing up of the system and prolonged half life of free-radical intermediates of Coenzyme Q (CoQ), leading to an increase in the reduction of O2 to superoxide (O2·−) and production of ROS. The generated ROS/RNS release Cytochrome C, activate caspases and induce apoptosis. They also modulate the activity of Ang II, PKC and TGF-β, which would ultimately affect the synthesis of ECM. Intriguingly, the PKC and Ang II via feedback loop lead to the generation of ROS/RNS (double headed arrow), and this sets up a vicious cycle resulting in perpetuation of renal injury.

Possible Homo sapiens genes, matched automatically to the figure's text: NOX3, NOX4, PRKCI, DUOX2, NOX1, NCF2, NCF1, NCF4, PRKCG, PRKCH, NOX5, DUOX1, RAC1, CYBA, PRKCD, PRKCQ, WDTC1, PRKCB, PRKCA, PRKCE, CYBB, PRKCZ, PRKD3
